Percellome Toxicogenomics Approach for AOP Building: Case study on Pentachlorophenol
Adverse outcome pathway 11, AOP-Wiki. Short name: Pentachlorophenol Acute Response by Percellome
OECD status: Under Development

Abstract:
This case study aims at making AOPs triggered by oral exposure to Pentachlorophenol (PCP) of liver and possible new aspect of systemic toxicity. In this case study, Pentachlorophenol (PCP) was monitored for adult mouse liver transcriptome responses 2, 4, 8 and 24 hours after single oral administration with four dose levels, 0, 10, 30 and 100mg/kg, using Affymetrix GeneChip MOE430 2.0. The expression data were absolutized by the Percellome method and expressed as three dimensional (3D) surface graphs with axises of time, dose and copy numbers of mRNA per cell. Homemade software RSort was used for comprehensive screening of the 3D surface data followed by visual inspection to confirm the significant responses, and PercellomeExploror for cross-referencing. In the first 8 hours, approximately 100 probe sets (PSs) related to PXR/SXR and Cyp2a4 and other metabolic enzymes were induced, and Fos and Junb were suppressed. At 24 hours, about 1,200 PSs were strongly induced. Cross-referencing the Percellome database consisting of 111 chemicals on liver transcriptome revealed that about half of the PSs belonged to the metabolic pathways including Nrf2-mediated oxidative stress response networks, sharing with some of the 111 chemicals. The other half was interferon signalling network genes (ISG), and was unique to PCP. Toll like receptors and other pattern recognition receptors, interferon regulatory factors and interferon alpha itself were included. On the other hand, inflammatory cytokines were not induced. In summary, functional symptoms of PCP, such as hyperthermia and profuse sweating might be mediated by the ISG rather than the hitherto documented mitochondrial uncoupling mechanism. Reports of imiquimod and RO8191 as agonists of toll-like receptor and interferon receptor might associate PCP with a seed for interferon mimetic drugs (cf. Figure below).
This case study will also serve as an example of how the Percellome Project Database and Percellome Analytical Tools can be effectively applied to the AOP development. Further studies including in silico data mining will expand the AOP to cover the chronic liver toxicity induced by PCP.

Events in order:
1. Molecular initiating event: Activation, PXR/SXR [molecular level]